# Potexvirus coat protein
KEGG ortholog K26587
Symbol: CP

## Functional classification
KEGG Orthology (KO) > Brite Hierarchies > Viral protein families > Viral proteins
Viral proteins > +ssRNA viruses > Potexvirus

## References
Memelink J et al. Homologies between the genomes of a carlavirus (lily symptomless virus) and a potexvirus (lily virus X) from lily plants. J Gen Virol 71 ( Pt 4):917-24 (1990) PMID:2129538
